Pathway figure: Ty retrotransposition cycle
Paper: The take and give between retrotransposable elements and their hosts. Arthur Beauregard, et al. Annu Rev Genet. ;42:587-617. PMC2665727, Figure 5
Text mining of the figure suggests these Homo sapiens genes: RAD52, DBR1, DCP2, LSM3, LSM4, LSM7, LSM2, LSM6, LSM5, LSM1, XRN1

Caption: Ty retrotransposition cycle. Wavy red lines represent retrotransposon RNA; the red rectangle is the DNA copy of the retrotransposon. Blue dots represent the Gag structural protein; blue and green shapes represent the Gag-Pol polyprotein. Hexagons represent the virus-like particle (VLP). The stages in the pathway are as follows: (1) transcription of Ty element by RNA polymerase II, (2) transport into the cytoplasm (3) translation of retrotransposon mRNA, (4) VLP assembly and retrotransposon mRNA packaging, (5) reverse transcription, (6) import into the nucleus, and (7) integration of cDNA into the genome. Stimulatory (green) and inhibitory (red) host functions are represented near their putative sites of action. An enlargement of stages 3 and 4 is provided to illustrate the localization of Ty RNA and proteins in mRNA processing bodies (P body, grey enclosure). An active translation complex is indicated by binding of the GpppX cap of the mRNA to translation initiation factors (eIFs) and binding of the poly(A) tail to poly(A) binding protein, Pab1. Shortening of the poly(A) tail (deadenylation, dotted arrows) is the major mechanism of disassociation of mRNA from the translation initiation complex and binding by the decapping co-activators, Pat1, Dhh1 and Lsm1−7 (chain of grey ovals). These factors promote the localization of mRNA in P bodies, where mRNA decapping by Dcp1/Dcp2 and 5′−3′ degradation by Xrn1 occurs. VLP assembly may occur in P bodies.
